E3 ubiquitin-protein ligase RAD18
KEGG ortholog K10627
Symbol: RAD18
EC: 2.3.2.27

Pathways
Homologous recombination (map03440)

Functional classification
KEGG Orthology (KO) > Brite Hierarchies > Protein families: genetic information processing > Ubiquitin system
KEGG Orthology (KO) > Brite Hierarchies > Protein families: genetic information processing > DNA repair and recombination proteins
Enzymes > 2. Transferases > 2.3  Acyltransferases > 2.3.2  Aminoacyltransferases > 2.3.2.27  RING-type E3 ubiquitin transferase
Ubiquitin system > Ubiquitin ligases (E3) > Single Ring-finger type E3 > Other single Ring-finger type E3
DNA repair and recombination proteins > Eukaryotic type > TLS (translesion DNA synthesis) factors > Rad6 epistasis group

Genes in model organisms
Homo sapiens (human): RAD18
Mus musculus (house mouse): Rad18
Saccharomyces cerevisiae (budding yeast): RAD18
Rattus norvegicus (rat): Rad18
Danio rerio (zebrafish): rad18
Schizosaccharomyces pombe (fission yeast): rhp18

References
Masuda Y et al. Asymmetric nature of two subunits of RAD18, a RING-type ubiquitin ligase E3, in the human RAD6A-RAD18 ternary complex. Nucleic Acids Res 40:1065-76 (2012) doi:10.1093/nar/gkr805
Xiao W et al. The Saccharomyces cerevisiae RAD6 group is composed of an error-prone and two error-free postreplication repair pathways. Genetics 155:1633-41 (2000)
